Cadmium Chloride (part 8 of 32)
Homo sapiens, Comparative Toxicogenomics Database, MeSH D019256

- HMGA2 protein affects the reaction [[Cadmium Chloride results in increased abundance of Cadmium] which results in decreased expression of COX4 protein] (PMID 34481905)
- [Cadmium Chloride results in increased abundance of Cadmium] which results in increased expression of COX4I1 mRNA (PMID 35301059)
- [Cadmium Chloride results in increased abundance of Cadmium] which results in increased expression of COX5B mRNA (PMID 35301059)
- [Cadmium Chloride results in increased abundance of Cadmium] which results in increased expression of COX6A1 mRNA (PMID 35301059)
- [Cadmium Chloride results in increased abundance of Cadmium] which results in increased expression of COX7B mRNA (PMID 35301059)
- [Cadmium Chloride results in increased abundance of Cadmium] which results in increased expression of COXFA4 mRNA (PMID 35301059)
- [Cadmium Chloride results in increased abundance of Cadmium] which results in increased expression of CPE mRNA (PMID 35301059)
- [Cadmium Chloride results in increased abundance of Cadmium] which results in decreased expression of CPEB3 mRNA (PMID 35301059)
- [Cadmium Chloride results in increased abundance of Cadmium] which results in decreased expression of CPLANE1 mRNA (PMID 35301059)
- [Cadmium Chloride results in increased abundance of Cadmium] which results in increased expression of CPLX1 mRNA (PMID 35301059)
- [Cadmium Chloride results in increased abundance of Cadmium] which results in increased expression of CPLX2 mRNA (PMID 35301059)
- [Cadmium Chloride results in increased abundance of Cadmium] which results in decreased expression of CPNE2 mRNA (PMID 35301059)
- [Cadmium Chloride results in increased abundance of Cadmium] which results in decreased expression of CPNE4 mRNA (PMID 35301059)
- [Cadmium Chloride results in increased abundance of Cadmium] which results in decreased expression of CPNE8 mRNA (PMID 35301059)
- [Cadmium Chloride results in increased abundance of Cadmium] which results in increased expression of CPSF3 mRNA (PMID 35301059)
- [Cadmium Chloride results in increased abundance of Cadmium] which results in increased expression of CPSF4 mRNA (PMID 35301059)
- [Cadmium Chloride results in increased abundance of Cadmium] which results in decreased expression of CPSF7 mRNA (PMID 35301059)
- [Cadmium Chloride results in increased abundance of Cadmium] which results in decreased expression of CPXCR1 mRNA (PMID 35301059)
- [Cadmium Chloride results in increased abundance of Cadmium] which results in decreased expression of CRABP1 mRNA (PMID 35301059)
- BIX 02189 inhibits the reaction [Cadmium Chloride results in increased phosphorylation of CREB1 protein] (PMID 22521884)
- GJA1 promotes the reaction [Cadmium Chloride affects the phosphorylation of CREB1 protein] (PMID 28651161)
- [Cadmium Chloride results in increased abundance of Cadmium] which results in decreased expression of CREB3L1 mRNA (PMID 35301059)
- [Cadmium Chloride results in increased abundance of Cadmium] which results in decreased expression of CREB3L2 mRNA (PMID 35301059)
- [Cadmium Chloride results in increased abundance of Cadmium] which results in decreased expression of CREBBP mRNA (PMID 35301059)
- 2-bromopalmitate inhibits the reaction [[Cadmium Chloride results in increased abundance of Cadmium] which results in increased palmitoylation of CREBRF protein] (PMID 38195004)
- [Cadmium Chloride results in increased abundance of Cadmium] which results in increased palmitoylation of CREBRF protein (PMID 38195004)
- [Cadmium Chloride results in increased abundance of Cadmium] which results in increased expression of CRELD1 mRNA (PMID 35301059)
- [Cadmium Chloride results in increased abundance of Cadmium] which results in increased expression of CRELD2 mRNA (PMID 35301059)
- [Cadmium Chloride results in increased abundance of Cadmium] which results in decreased expression of CRISP2 mRNA (PMID 35301059)
- [Cadmium Chloride results in increased abundance of Cadmium] which results in increased expression of CRK mRNA (PMID 35301059)
- [Cadmium Chloride results in increased abundance of Cadmium] which results in increased expression of CRLF1 mRNA (PMID 31738976)
- [Cadmium Chloride results in increased abundance of Cadmium] which results in increased expression of CRLS1 mRNA (PMID 35301059)
- [Cadmium Chloride results in increased abundance of Cadmium] which results in decreased expression of CRTC2 mRNA (PMID 35301059)
- [Cadmium Chloride results in increased abundance of Cadmium] which results in decreased expression of CRTC3 mRNA (PMID 35301059)
- [Cadmium Chloride results in increased abundance of Cadmium] which results in increased expression of CRYAB mRNA (PMID 31738976)
- [Cadmium Chloride results in increased abundance of Cadmium] which results in increased expression of CRYBG3 mRNA (PMID 35301059)
- [Cadmium Chloride results in increased abundance of Cadmium] which results in increased expression of CRYL1 mRNA (PMID 35301059)
- [Cadmium Chloride results in increased abundance of Cadmium] which results in increased expression of CSAD mRNA (PMID 35301059)
- [Cadmium Chloride results in increased abundance of Cadmium] which results in increased expression of CSAG1 mRNA (PMID 35301059)
- [Cadmium Chloride results in increased abundance of Cadmium] which results in increased expression of CSE1L mRNA (PMID 35301059)
- [Cadmium Chloride results in increased abundance of Cadmium] which results in decreased expression of CSF1 mRNA (PMID 35301059)
- Acetylcysteine inhibits the reaction [Cadmium Chloride results in increased expression of and results in increased secretion of CSF2 protein] (PMID 26138014)
- Cadmium Chloride results in increased expression of and results in increased secretion of CSF2 protein (PMID 26138014)
- 2-bromopalmitate inhibits the reaction [[Cadmium Chloride results in increased abundance of Cadmium] which results in increased palmitoylation of CSNK1G3 protein] (PMID 38195004)
- [Cadmium Chloride results in increased abundance of Cadmium] which results in increased palmitoylation of CSNK1G3 protein (PMID 38195004)
- 2-bromopalmitate inhibits the reaction [[Cadmium Chloride results in increased abundance of Cadmium] which results in increased palmitoylation of CSPG4 protein] (PMID 38195004)
- [Cadmium Chloride results in increased abundance of Cadmium] which results in increased palmitoylation of CSPG4 protein (PMID 38195004)
- [Cadmium Chloride results in increased abundance of Cadmium] which results in decreased expression of CT83 mRNA (PMID 35301059)
- [Cadmium Chloride results in increased abundance of Cadmium] which results in increased expression of CTBP1 mRNA (PMID 35301059)
- 2-bromopalmitate inhibits the reaction [[Cadmium Chloride results in increased abundance of Cadmium] which results in increased palmitoylation of CTDSP1 protein] (PMID 38195004)
- [Cadmium Chloride results in increased abundance of Cadmium] which results in increased palmitoylation of CTDSP1 protein (PMID 38195004)
- 2-bromopalmitate inhibits the reaction [[Cadmium Chloride results in increased abundance of Cadmium] which results in increased palmitoylation of CTDSP2 protein] (PMID 38195004)
- [Cadmium Chloride results in increased abundance of Cadmium] which results in increased palmitoylation of CTDSP2 protein (PMID 38195004)
- [Cadmium Chloride results in increased abundance of Cadmium] which results in increased expression of CTNNA1 mRNA (PMID 35301059)
- 2-bromopalmitate inhibits the reaction [[Cadmium Chloride results in increased abundance of Cadmium] which results in increased palmitoylation of CTNNA2 protein] (PMID 38195004)
- [Cadmium Chloride results in increased abundance of Cadmium] which results in increased palmitoylation of CTNNA2 protein (PMID 38195004)
- [Cadmium Chloride results in increased abundance of Cadmium] which results in decreased expression of CTNNB1 protein (PMID 32522577)
- 2-bromopalmitate inhibits the reaction [[Cadmium Chloride results in increased abundance of Cadmium] which results in increased palmitoylation of CTSB protein] (PMID 38195004)
- Acetylcysteine inhibits the reaction [[Cadmium Chloride results in increased abundance of Cadmium] which results in increased expression of CTSB mRNA] (PMID 31319114)
- [Cadmium Chloride results in increased abundance of Cadmium] which results in increased expression of CTSB mRNA (PMID 31319114)
- [Cadmium Chloride results in increased abundance of Cadmium] which results in increased palmitoylation of CTSB protein (PMID 38195004)
- NUPR1 protein affects the reaction [[Cadmium Chloride results in increased abundance of Cadmium] which results in increased expression of CTSB mRNA] (PMID 31319114)
- [Cadmium Chloride results in increased abundance of Cadmium] which results in decreased expression of CTSD mRNA (PMID 35301059)
- Melatonin inhibits the reaction [Cadmium Chloride results in increased expression of CTSD] (PMID 22041583)
- 2-aminoethoxydiphenyl borate inhibits the reaction [Cadmium Chloride results in increased cleavage of CTSL protein] (PMID 25639782)
- 2-bromopalmitate inhibits the reaction [[Cadmium Chloride results in increased abundance of Cadmium] which results in increased palmitoylation of CTSL protein] (PMID 38195004)
- 3-methyladenine inhibits the reaction [Cadmium Chloride results in increased cleavage of CTSL protein] (PMID 25639782)
- [Cadmium Chloride results in increased abundance of Cadmium] which results in increased palmitoylation of CTSL protein (PMID 38195004)
- chloroquine diphosphate inhibits the reaction [Cadmium Chloride results in increased cleavage of CTSL protein] (PMID 25639782)
- Thapsigargin inhibits the reaction [Cadmium Chloride results in increased cleavage of CTSL protein] (PMID 25639782)
- [Cadmium Chloride results in increased abundance of Cadmium] which results in decreased expression of CTTNBP2NL mRNA (PMID 35301059)
- [Cadmium Chloride results in increased abundance of Cadmium] which results in decreased expression of CTXN1 mRNA (PMID 35301059)
- [Cadmium Chloride results in increased abundance of Cadmium] which results in increased expression of CUTA mRNA (PMID 35301059)
- [Cadmium Chloride results in increased abundance of Cadmium] which results in increased expression of CWF19L1 mRNA (PMID 35301059)
- Acetylcysteine inhibits the reaction [Cadmium Chloride results in increased secretion of CXCL12 protein] (PMID 26138014)
- Acetylcysteine inhibits the reaction [Cadmium Chloride results in increased expression of and results in increased secretion of CXCL6 protein] (PMID 26138014)
- Cadmium Chloride results in increased expression of and results in increased secretion of CXCL6 protein (PMID 26138014)
- 4-(2-phenyl-5,7-bis(trifluoromethyl)pyrazolo(1,5-a)pyrimidin-3-yl)phenol inhibits the reaction [[Cadmium Chloride results in increased abundance of Cadmium] which results in increased expression of CXCL8 mRNA] (PMID 30478740)
- Acetylcysteine inhibits the reaction [Cadmium Chloride results in increased expression of CXCL8 protein] (PMID 9707512)
- [Cadmium Chloride co-treated with Lipopolysaccharides] results in increased expression of CXCL8 mRNA (PMID 26809137)
- Cadmium Chloride promotes the reaction [lipopolysaccharide, E coli O55-B5 results in increased secretion of CXCL8 protein] (PMID 36416909)
- [Cadmium Chloride results in increased abundance of Cadmium] which results in increased expression of CXCL8 mRNA (PMID 29741670, 30478740)
- prolinedithiocarbamate inhibits the reaction [Cadmium Chloride results in increased secretion of CXCL8 protein] (PMID 17391980)
- SB 203580 inhibits the reaction [[Cadmium Chloride results in increased abundance of Cadmium] which results in increased expression of CXCL8 mRNA] (PMID 30478740)
- SB 203580 inhibits the reaction [Cadmium Chloride results in increased expression of CXCL8 mRNA] (PMID 28288823)
- SB 203580 inhibits the reaction [Cadmium Chloride results in increased secretion of CXCL8 protein] (PMID 28288823)
- SC 514 inhibits the reaction [Cadmium Chloride results in increased expression of CXCL8 mRNA] (PMID 28288823)
- SC 514 inhibits the reaction [Cadmium Chloride results in increased secretion of CXCL8 protein] (PMID 28288823)
- tetramethylthiourea inhibits the reaction [Cadmium Chloride results in increased expression of CXCL8 protein] (PMID 9707512)
- TNF affects the reaction [Cadmium Chloride results in increased expression of CXCL8 mRNA] (PMID 18560533)
- U 0126 inhibits the reaction [Cadmium Chloride results in increased expression of CXCL8 mRNA] (PMID 28288823)
- U 0126 inhibits the reaction [Cadmium Chloride results in increased secretion of CXCL8 protein] (PMID 28288823)
- [Cadmium Chloride results in increased abundance of Cadmium] which results in increased expression of CXCR1 mRNA (PMID 36602393)
- [Cadmium Chloride results in increased abundance of Cadmium] which results in decreased expression of CXCR4 mRNA (PMID 35301059)
- [sodium arsenite co-treated with Cadmium Chloride co-treated with chromic oxide co-treated with chromous chloride co-treated with lead acetate] results in decreased expression of CXCR4 mRNA (PMID 12634122)
- 2-bromopalmitate inhibits the reaction [[Cadmium Chloride results in increased abundance of Cadmium] which results in increased palmitoylation of CYB5B protein] (PMID 38195004)
- [Cadmium Chloride results in increased abundance of Cadmium] which results in increased expression of CYB5B mRNA (PMID 35301059)
- [Cadmium Chloride results in increased abundance of Cadmium] which results in increased palmitoylation of CYB5B protein (PMID 38195004)
- [Cadmium Chloride results in increased abundance of Cadmium] which results in increased expression of CYB5R1 mRNA (PMID 35301059)
- [Cadmium Chloride results in increased abundance of Cadmium] which results in decreased expression of CYBRD1 mRNA (PMID 32645461)
- [Cadmium Chloride results in increased abundance of Cadmium] which results in increased expression of CYC1 mRNA (PMID 35301059)
- 2-bromopalmitate inhibits the reaction [[Cadmium Chloride results in increased abundance of Cadmium] which results in increased palmitoylation of CYCS protein] (PMID 38195004)
- [Cadmium Chloride results in increased abundance of Cadmium] which results in decreased expression of CYCS protein (PMID 35413622)
- [Cadmium Chloride results in increased abundance of Cadmium] which results in increased palmitoylation of CYCS protein (PMID 38195004)
- naringin inhibits the reaction [Cadmium Chloride results in increased expression of CYCS protein] (PMID 28422390)
- [Cadmium Chloride results in increased abundance of Cadmium] which results in increased expression of CYP19A1 mRNA (PMID 30478740)
- [Cadmium Chloride results in increased abundance of Cadmium] which results in increased expression of CYP19A1 protein (PMID 30478740)
- Cadmium Chloride inhibits the reaction [1,2,5,6-dibenzanthracene results in increased activity of CYP1A1 protein] (PMID 11408366)
- Cadmium Chloride inhibits the reaction [benz(a)anthracene results in increased activity of CYP1A1 protein] (PMID 11408366)
- Cadmium Chloride inhibits the reaction [Benzo(a)pyrene results in increased activity of CYP1A1 protein] (PMID 11408366)
- Cadmium Chloride inhibits the reaction [benzo(b)fluoranthene results in increased activity of CYP1A1 protein] (PMID 11408366)
- Cadmium Chloride inhibits the reaction [benzo(k)fluoranthene results in increased activity of CYP1A1 protein] (PMID 11408366)
- Cadmium Chloride inhibits the reaction [benzo(k)fluoranthene results in increased expression of CYP1A1 protein] (PMID 11162773, 11408366)
- Cadmium Chloride inhibits the reaction [Ethinyl Estradiol results in decreased expression of CYP1A1 mRNA] (PMID 23135549)
- Cadmium Chloride inhibits the reaction [Tetrachlorodibenzodioxin results in increased activity of CYP1A1 protein] (PMID 19477068)
- [Cadmium Chloride results in increased abundance of Cadmium] which results in increased expression of CYP1A1 mRNA (PMID 29741670)
- [Cadmium Chloride results in increased abundance of Cadmium] which results in increased expression of CYP1B1 mRNA (PMID 29741670, 35301059)
- [Cadmium Chloride results in increased abundance of Cadmium] which results in increased expression of CYP20A1 mRNA (PMID 35301059)
- Cadmium Chloride affects the reaction [CYP2E1 protein results in increased susceptibility to Arachidonic Acid] (PMID 12566070)
- [Cadmium Chloride results in increased abundance of Cadmium] which results in decreased expression of CYP4F2 mRNA (PMID 35301059)
- [Cadmium Chloride results in increased abundance of Cadmium] which results in decreased expression of CYP4V2 mRNA (PMID 35301059)
- [Cadmium Chloride results in increased abundance of Cadmium] which results in increased expression of CYP51A1 mRNA (PMID 35301059)
- [Cadmium Chloride results in increased abundance of Cadmium] which results in decreased expression of CYP7A1 mRNA (PMID 35301059)
- 2-bromopalmitate inhibits the reaction [[Cadmium Chloride results in increased abundance of Cadmium] which results in increased palmitoylation of CYRIB protein] (PMID 38195004)
- [Cadmium Chloride results in increased abundance of Cadmium] which results in increased palmitoylation of CYRIB protein (PMID 38195004)
- [Cadmium Chloride results in increased abundance of Cadmium] which results in increased expression of CYS1 mRNA (PMID 35301059)
- 2-bromopalmitate inhibits the reaction [[Cadmium Chloride results in increased abundance of Cadmium] which results in increased palmitoylation of CYSTM1 protein] (PMID 38195004)
- [Cadmium Chloride results in increased abundance of Cadmium] which results in increased palmitoylation of CYSTM1 protein (PMID 38195004)
- [Cadmium Chloride results in increased abundance of Cadmium] which results in increased expression of CYTB mRNA (PMID 35413622)
- [sodium arsenite co-treated with Cadmium Chloride co-treated with chromic oxide co-treated with chromous chloride co-treated with lead acetate] results in decreased expression of DAB2 mRNA (PMID 12634122)
- 2-bromopalmitate inhibits the reaction [[Cadmium Chloride results in increased abundance of Cadmium] which results in increased palmitoylation of DAD1 protein] (PMID 38195004)
- [Cadmium Chloride results in increased abundance of Cadmium] which results in increased palmitoylation of DAD1 protein (PMID 38195004)
- [Cadmium Chloride results in increased abundance of Cadmium] which results in decreased expression of DAG1 mRNA (PMID 35301059)
- 2-bromopalmitate inhibits the reaction [[Cadmium Chloride results in increased abundance of Cadmium] which results in increased palmitoylation of DAGLB protein] (PMID 38195004)
- [Cadmium Chloride results in increased abundance of Cadmium] which results in increased palmitoylation of DAGLB protein (PMID 38195004)
- [Cadmium Chloride results in increased abundance of Cadmium] which results in increased expression of DAPK3 mRNA (PMID 35301059)
- [Cadmium Chloride results in increased abundance of Cadmium] which results in increased expression of DBF4 mRNA (PMID 35301059)
- [Cadmium Chloride results in increased abundance of Cadmium] which results in decreased expression of DCAF5 mRNA (PMID 35301059)
- [Cadmium Chloride results in increased abundance of Cadmium] which results in increased expression of DCAF8 protein (PMID 33040242)
- [Cadmium Chloride results in increased abundance of Cadmium] which results in decreased expression of DCAKD mRNA (PMID 35301059)
- [Cadmium Chloride results in increased abundance of Cadmium] which results in decreased expression of DCBLD2 mRNA (PMID 35301059)
- [Cadmium Chloride results in increased abundance of Cadmium] which results in decreased expression of DCDC1 mRNA (PMID 35301059)
- [Cadmium Chloride results in increased abundance of Cadmium] which results in decreased expression of DCP1A mRNA (PMID 35301059)
- [Cadmium Chloride results in increased abundance of Cadmium] which results in decreased expression of DCP1B mRNA (PMID 35301059)
- [Cadmium Chloride results in increased abundance of Cadmium] which results in decreased expression of DCSTAMP mRNA (PMID 35301059)
- 2-bromopalmitate inhibits the reaction [[Cadmium Chloride results in increased abundance of Cadmium] which results in increased palmitoylation of DCTN2 protein] (PMID 38195004)
- [Cadmium Chloride results in increased abundance of Cadmium] which results in increased palmitoylation of DCTN2 protein (PMID 38195004)
- Cadmium Chloride results in decreased expression of and results in increased methylation of DCUN1D1 mRNA (PMID 33830842)
- [Cadmium Chloride results in increased abundance of Cadmium] which results in increased expression of DCUN1D3 mRNA (PMID 35301059)
- [Cadmium Chloride results in increased abundance of Cadmium] which results in increased expression of DDB1 mRNA (PMID 35301059)
- [Cadmium Chloride results in increased abundance of Cadmium] which results in increased expression of DDHD2 mRNA (PMID 35301059)
- 7-methyl-5-(1-((3-(trifluoromethyl)phenyl)acetyl)-2,3-dihydro-1H-indol-5-yl)-7H-pyrrolo(2,3-d)pyrimidin-4-amine inhibits the reaction [[Cadmium Chloride results in increased abundance of Cadmium] which results in increased expression of DDIT3 protein] (PMID 37300854)
- Acetylcysteine inhibits the reaction [[Cadmium Chloride results in increased abundance of Cadmium] which results in increased expression of DDIT3 protein] (PMID 37300854)
- [Cadmium Chloride results in increased abundance of Cadmium] which results in increased expression of DDIT3 mRNA (PMID 31738976)
- [Cadmium Chloride results in increased abundance of Cadmium] which results in increased expression of DDIT3 protein (PMID 37300854)
- FBXO6 protein inhibits the reaction [Cadmium Chloride results in increased expression of DDIT3 protein] (PMID 25374377)
- salubrinal inhibits the reaction [Cadmium Chloride results in increased expression of DDIT3 protein] (PMID 21809093)
- [Cadmium Chloride results in increased abundance of Cadmium] which results in increased expression of DDIT4L mRNA (PMID 35301059)
- 2-bromopalmitate inhibits the reaction [[Cadmium Chloride results in increased abundance of Cadmium] which results in increased palmitoylation of DDOST protein] (PMID 38195004)
- [Cadmium Chloride results in increased abundance of Cadmium] which results in increased palmitoylation of DDOST protein (PMID 38195004)
- [Cadmium Chloride results in increased abundance of Cadmium] which results in increased expression of DDX5 mRNA (PMID 35301059)
- [Cadmium Chloride results in increased abundance of Cadmium] which results in increased expression of DECR1 mRNA (PMID 35301059)
- [Cadmium Chloride results in increased abundance of Cadmium] which results in increased expression of DEDD2 mRNA (PMID 31738976)
- [Cadmium Chloride results in increased abundance of Cadmium] which results in decreased expression of DEF6 mRNA (PMID 35301059)
- [Cadmium Chloride results in increased abundance of Cadmium] which results in decreased expression of DEFB104A mRNA (PMID 35301059)
- [Cadmium Chloride results in increased abundance of Cadmium] which results in decreased expression of DEFB106A mRNA (PMID 35301059)
- [Cadmium Chloride results in increased abundance of Cadmium] which results in decreased expression of DEFB107A mRNA (PMID 35301059)
- [Cadmium Chloride results in increased abundance of Cadmium] which results in decreased expression of DEFB107B mRNA (PMID 35301059)
- [Cadmium Chloride results in increased abundance of Cadmium] which results in decreased expression of DEFB109B mRNA (PMID 35301059)
- [Cadmium Chloride results in increased abundance of Cadmium] which results in decreased expression of DEFB113 mRNA (PMID 35301059)
- [Cadmium Chloride results in increased abundance of Cadmium] which results in decreased expression of DEFB118 mRNA (PMID 35301059)
- [Cadmium Chloride results in increased abundance of Cadmium] which results in decreased expression of DEFB124 mRNA (PMID 35301059)
- [Cadmium Chloride results in increased abundance of Cadmium] which results in decreased expression of DEFB134 mRNA (PMID 35301059)
- [Cadmium Chloride results in increased abundance of Cadmium] which results in decreased expression of DEFB136 mRNA (PMID 35301059)
- [Cadmium Chloride results in increased abundance of Cadmium] which results in decreased expression of DEFB4A mRNA (PMID 35301059)
- [Cadmium Chloride results in increased abundance of Cadmium] which results in decreased expression of DEFB4B mRNA (PMID 35301059)
- Cadmium Chloride results in increased expression of and results in increased methylation of DEK mRNA (PMID 33830842)
- [Cadmium Chloride results in increased abundance of Cadmium] which results in decreased expression of DENND2B mRNA (PMID 35301059)
- [Cadmium Chloride results in increased abundance of Cadmium] which results in increased expression of DENND5A mRNA (PMID 35301059)
- [Cadmium Chloride results in increased abundance of Cadmium] which results in decreased expression of DEPDC5 mRNA (PMID 35301059)
- 2-bromopalmitate inhibits the reaction [[Cadmium Chloride results in increased abundance of Cadmium] which results in increased palmitoylation of DERL2 protein] (PMID 38195004)
- [Cadmium Chloride results in increased abundance of Cadmium] which results in increased palmitoylation of DERL2 protein (PMID 38195004)
- [Cadmium Chloride results in increased abundance of Cadmium] which results in increased expression of DEUP1 mRNA (PMID 35301059)
- [Cadmium Chloride results in increased abundance of Cadmium] which results in decreased expression of DFFA mRNA (PMID 35301059)
- [Cadmium Chloride results in increased abundance of Cadmium] which results in increased expression of DGAT1 mRNA (PMID 35301059)
- [Cadmium Chloride results in increased abundance of Cadmium] which results in decreased expression of DGKD mRNA (PMID 35301059)
- 2-bromopalmitate inhibits the reaction [[Cadmium Chloride results in increased abundance of Cadmium] which results in increased palmitoylation of DHX15 protein] (PMID 38195004)
- [Cadmium Chloride results in increased abundance of Cadmium] which results in increased palmitoylation of DHX15 protein (PMID 38195004)
- [Cadmium Chloride results in increased abundance of Cadmium] which results in increased expression of DHX36 mRNA (PMID 35301059)
- [Cadmium Chloride results in increased abundance of Cadmium] which results in increased expression of DHX40 mRNA (PMID 35301059)
- [Cadmium Chloride results in increased abundance of Cadmium] which results in decreased expression of DHX8 mRNA (PMID 35301059)
- [Cadmium Chloride results in increased abundance of Cadmium] which results in increased expression of DIABLO mRNA (PMID 35301059)
- Cadmium Chloride results in decreased expression of and results in increased methylation of DIAPH1 mRNA (PMID 33830842)
- [Cadmium Chloride results in increased abundance of Cadmium] which results in decreased expression of DIP2C-AS1 mRNA (PMID 35301059)
- [Cadmium Chloride results in increased abundance of Cadmium] which results in decreased expression of DIPK2B mRNA (PMID 35301059)
- 2-bromopalmitate inhibits the reaction [[Cadmium Chloride results in increased abundance of Cadmium] which results in increased palmitoylation of DKC1 protein] (PMID 38195004)
- [Cadmium Chloride results in increased abundance of Cadmium] which results in increased palmitoylation of DKC1 protein (PMID 38195004)
- [Cadmium Chloride results in increased abundance of Cadmium] which results in increased expression of DLAT mRNA (PMID 35301059)
- [Cadmium Chloride results in increased abundance of Cadmium] which results in decreased expression of DLD protein (PMID 33040242)
- [Cadmium Chloride results in increased abundance of Cadmium] which results in increased expression of DLD mRNA (PMID 35301059)
- [Cadmium Chloride results in increased abundance of Cadmium] which results in decreased expression of DLEU1 mRNA (PMID 35301059)
- [Cadmium Chloride results in increased abundance of Cadmium] which results in decreased expression of DLG2 mRNA (PMID 35301059)
- [Cadmium Chloride results in increased abundance of Cadmium] which results in decreased expression of DLG4 mRNA (PMID 35301059)
- [Cadmium Chloride results in increased abundance of Cadmium] which results in decreased expression of DLGAP1 mRNA (PMID 35301059)
- [Cadmium Chloride results in increased abundance of Cadmium] which results in decreased expression of DLGAP4 mRNA (PMID 35301059)
- [Cadmium Chloride results in increased abundance of Cadmium] which results in decreased expression of DLL4 mRNA (PMID 35301059)
- [Cadmium Chloride results in increased abundance of Cadmium] which results in decreased expression of DLX2 mRNA (PMID 35301059)
- [Cadmium Chloride results in increased abundance of Cadmium] which results in decreased expression of DLX4 mRNA (PMID 35301059)
- [Cadmium Chloride results in increased abundance of Cadmium] which results in increased expression of DMAC1 mRNA (PMID 35301059)
- [Cadmium Chloride results in increased abundance of Cadmium] which results in decreased expression of DMAC2 mRNA (PMID 35301059)
- [Cadmium Chloride results in increased abundance of Cadmium] which results in decreased expression of DMC1 mRNA (PMID 35301059)
- [Cadmium Chloride results in increased abundance of Cadmium] which results in decreased expression of DMD mRNA (PMID 35301059)
